Malonyl-CoA biosynthesis in Oenococcus oeni (strain ATCC BAA-331 / PSU-1)

Class: Lipid metabolism

Sub-pathway: malonyl-CoA from acetyl-CoA
Step 1 of 1: Acetyl-coenzyme A carboxylase carboxyl transferase subunit beta, gene accD (OEOE_1584), UniProt Q04DN6, EC 2.1.3.15
  N(6)-carboxybiotinyl-L-lysyl-[protein] + acetyl-CoA = N(6)-biotinyl-L-lysyl-[protein] + malonyl-CoA [RHEA:54728]
  Cofactors: Zn(2+)
  Location: Cytoplasm
  Function: Component of the acetyl coenzyme A carboxylase (ACC) complex. Biotin carboxylase (BC) catalyzes the carboxylation of biotin on its carrier protein (BCCP) and then the CO(2) group is transferred by the transcarboxylase to acetyl-CoA to form malonyl-CoA.
  Evidence for the pathway: by sequence model
